MNXR181748: aldehyde dehydrogenase [NAD(P)+]

Reaction: NADH (MNXM10) + perillate (MNXM2414) = (R)-(+)-citronellal (MNXM5387) + NAD(+) (MNXM8) + H2O (WATER)
Not balanced or not checked.
Compounds:
- NADH (MNXM10; chebi:57945), C21H27N7O14P2, charge -2, SMILES NC(=O)C1=CN([C@@H]2O[C@H](COP(=O)([O-])OP(=O)([O-])OC[C@H]3O[C@@H](N4C=NC5=C4N=CN=C5N)[C@H](O)[C@@H]3O)[C@@H](O)[C@H]2O)C=CC1
- perillate (MNXM2414; chebi:62641), C10H13O2, charge -1, SMILES C=C(C)C1CC=C(C(=O)[O-])CC1
- (R)-(+)-citronellal (MNXM5387; chebi:299), C10H18O, charge 0, SMILES CC(C)=CCC[C@@H](C)CC=O
- NAD(+) (MNXM8; chebi:57540), C21H26N7O14P2, charge -1, SMILES NC(=O)C1=CC=C[N+]([C@@H]2O[C@H](COP(=O)([O-])OP(=O)([O-])OC[C@H]3O[C@@H](N4C=NC5=C4N=CN=C5N)[C@H](O)[C@@H]3O)[C@@H](O)[C@H]2O)=C1
- H2O (WATER; mnx:WATER), H2O, charge 0, SMILES [H]O[H]
EC numbers: 1.2.1.5 (aldehyde dehydrogenase [NAD(P)(+)])

The same reaction in each source database:
- ModelSEED rxn36431 (aldehyde dehydrogenase [NAD(P)+]; ALDEHYDE-DEHYDROGENASE-NADORNOP+-RXN.c.metaexp.CPD-12443_CPD-12885_NAD_NADH; ALDH; aldehyde:NAD(P)+ oxidoreductase): H2O + NAD + (R)-(+)-Citronellal = NADH + 6 H+ + Perillic acid
